A biochemical reaction

Equation
1'-Hydroxy-1',2'-dihydro-beta,psi-caroten-4'-one + S-Adenosyl-L-methionine <=> Thiothece-474 + S-Adenosyl-L-homocysteine

Compounds
  S-Adenosyl-L-methionine (C00019, C15H22N6O5S)
  S-Adenosyl-L-homocysteine (C00021, C14H20N6O5S)
  Thiothece-474 (C16279, C41H58O2)
  1'-Hydroxy-1',2'-dihydro-beta,psi-caroten-4'-one (C22346, C40H56O2)

Substrate-product pairs
  Thiothece-474 / 1'-Hydroxy-1',2'-dihydro-beta,psi-caroten-4'-one (RC02082)

Pathways
  Carotenoid biosynthesis (map00906)
  Metabolic pathways (map01100)
  Biosynthesis of secondary metabolites (map01110)

Modules
  Okenone biosynthesis, bacteria, lycopene => okenone (M01043)

The reaction described above: S-adenosyl-L-methionine:1'-hydroxy-1',2'-dihydro-beta,psi-caroten-4'-one O-methyltransferase
KEGG reaction R12753

Enzymes
  demethylspheroidene O-methyltransferase (EC 2.1.1.210)

Orthologs
  demethylspheroidene O-methyltransferase (crtF, K09846)
